# TRIM55 (tripartite motif containing 55)

Organism: Homo sapiens
Source: UbiBrowser, known E3 ligase substrates

E3 family: RING

Substrates (3):
- DES (desmin): MuRF1 can cause mono-ubiquitylation, K48- and K63-linked polyubiquitin chains in a UBE2 dependent manner. As expected, UBE2W attached a single ubiquitin molecule to MBP-MuRF2 and MBP-MuRF3, whereas UBE2D, UBE2E, and UBE2N/V produced polyubiquitin chains. Moreover, we showed that MuRF2 and MuRF3 also function with these UBE2s during ubiquitylation and can target the same set of substrates as MuRF1 (Titin, Desmin and MYLPF); PMID 38283190
- MYL11 (myosin light chain 11): MuRF1 can cause mono-ubiquitylation, K48- and K63-linked polyubiquitin chains in a UBE2 dependent manner. As expected, UBE2W attached a single ubiquitin molecule to MBP-MuRF2 and MBP-MuRF3, whereas UBE2D, UBE2E, and UBE2N/V produced polyubiquitin chains. Moreover, we showed that MuRF2 and MuRF3 also function with these UBE2s during ubiquitylation and can target the same set of substrates as MuRF1 (Titin, Desmin and MYLPF); PMID 38283190
- TTN (titin): MuRF1 can cause mono-ubiquitylation, K48- and K63-linked polyubiquitin chains in a UBE2 dependent manner. As expected, UBE2W attached a single ubiquitin molecule to MBP-MuRF2 and MBP-MuRF3, whereas UBE2D, UBE2E, and UBE2N/V produced polyubiquitin chains. Moreover, we showed that MuRF2 and MuRF3 also function with these UBE2s during ubiquitylation and can target the same set of substrates as MuRF1 (Titin, Desmin and MYLPF); PMID 38283190
